Schematic diagram of the mechanism by which CTSL promotes IR-induced EMT of lung cancer via the mut-p53/Egr-1 signaling pathway
Cathepsin L activated by mutant p53 and Egr-1 promotes ionizing radiation-induced EMT in human NSCLC. Wenjuan Wang, et al. J Exp Clin Cancer Res. 2019;38:61. PMC6367810, Fig. 7

Schematic diagram of the mechanism by which CTSL promotes IR-induced EMT of lung cancer via the mut-p53/Egr-1 signaling pathway. Only mutated p53 stimulates Egr-1 expression under IR. Then, mutated p53 and Egr-1 synergistically stimulate CTSL transcription. Finally, nuclear CTSL directly upregulated EMT genes to enhance invasion and metastasis in mut-p53 lung cancer cells

Text mining of the figure suggests these Homo sapiens genes: TP53, CTSL, EGR1
